Curated chemical-gene interactions, Comparative Toxicogenomics Database
Organism: Rattus norvegicus

Interactions in context:
- the compound binds to and results in decreased activity of CRHR1 protein (PMID 23376701)

Effects on cell and tissue processes:
- the compound affects behavior (PMID 24867331)
- the compound inhibits the reaction [CALCA protein results in increased response to auditory stimulus], in Septal Nuclei (PMID 23376701)
- the compound affects response to stress (PMID 24867331)
- the compound inhibits the reaction [CALCA protein results in increased startle response], in Septal Nuclei (PMID 23376701)
- the compound inhibits the reaction [CRH protein results in increased startle response], in Septal Nuclei (PMID 19078950)

Compound: GSK876008 (MeSH C541335)
